4-vinyl-1-cyclohexene dioxide
Rattus, Comparative Toxicogenomics Database, MeSH C012606

4-vinyl-1-cyclohexene dioxide results in increased expression of mRNA:
- AHR (PMID 15710172)

4-vinyl-1-cyclohexene dioxide results in increased expression of protein:
- AHR (PMID 15710172)

4-vinyl-1-cyclohexene dioxide results in increased activity of protein:
- CASP3 (PMID 15710172)
